Network: PTPRF interactions
KEGG network element N01946, Homo sapiens
Type: Reference

Definition:
(HSPG,PTPRF/D/S,NGL1/3,SALM3/5) == PTPRF -> (PPFIA,CASKIN+CASK,TRIO)

Steps:
1. (HSPG,PTPRF/D/S,NGL1/3,SALM3/5) (((SDC1, SDC2, SDC3, SDC4, GPC1, GPC2, GPC3, GPC4, GPC5, GPC6, HSPG2, AGRN, COL15A1, COL18A1), (PTPRF, PTPRD, PTPRS), (LRRC4C, LRRC4B), (LRFN4, LRFN5))) forms a complex with PTPRF.
2. PTPRF activates (PPFIA,CASKIN+CASK,TRIO) ((PPFIA1, PPFIA2, PPFIA3, PPFIA4), (CASKIN1, CASKIN2+CASK), TRIO).

Genes:
  SDC1; syndecan 1 (GeneID 6382)
  SDC2; syndecan 2 (GeneID 6383)
  SDC3; syndecan 3 (GeneID 9672)
  SDC4; syndecan 4 (GeneID 6385)
  GPC1; glypican 1 (GeneID 2817)
  GPC2; glypican 2 (GeneID 221914)
  GPC3; glypican 3 (GeneID 2719)
  GPC4; glypican 4 (GeneID 2239)
  GPC5; glypican 5 (GeneID 2262)
  GPC6; glypican 6 (GeneID 10082)
  HSPG2; heparan sulfate proteoglycan 2 (GeneID 3339)
  AGRN; agrin (GeneID 375790)
  COL15A1; collagen type XV alpha 1 chain (GeneID 1306)
  COL18A1; collagen type XVIII alpha 1 chain (GeneID 80781)
  PTPRF; protein tyrosine phosphatase receptor type F (GeneID 5792)
  PTPRD; protein tyrosine phosphatase receptor type D (GeneID 5789)
  PTPRS; protein tyrosine phosphatase receptor type S (GeneID 5802)
  LRRC4C; leucine rich repeat containing 4C (GeneID 57689)
  LRRC4B; leucine rich repeat containing 4B (GeneID 94030)
  LRFN4; leucine rich repeat and fibronectin type III domain containing 4 (GeneID 78999)
  LRFN5; leucine rich repeat and fibronectin type III domain containing 5 (GeneID 145581)
  PPFIA1; PPFI scaffold protein A1 (GeneID 8500)
  PPFIA2; PPFI scaffold protein A2 (GeneID 8499)
  PPFIA3; PPFI scaffold protein A3 (GeneID 8541)
  PPFIA4; PPFI scaffold protein A4 (GeneID 8497)
  CASKIN1; CASK interacting protein 1 (GeneID 57524)
  CASKIN2; CASK interacting protein 2 (GeneID 57513)
  CASK; calcium/calmodulin dependent serine protein kinase (GeneID 8573)
  TRIO; trio Rho guanine nucleotide exchange factor (GeneID 7204)

Network maps:
  IgSF CAM signaling (nt06546)

Pathways:
  IGSF CAM signaling (hsa04517)

References:
  Chagnon MJ et al. Functional significance of the LAR receptor protein tyrosine phosphatase family in development and diseases. Biochem Cell Biol 82:664-75 (2004) doi:10.1139/o04-120
  Cornejo F et al. LAR Receptor Tyrosine Phosphatase Family in Healthy and Diseased Brain. Front Cell Dev Biol 9:659951 (2021) doi:10.3389/fcell.2021.659951
  Takahashi H and Craig AM. Protein tyrosine phosphatases PTPdelta, PTPsigma, and LAR: presynaptic hubs for synapse organization. Trends Neurosci 36:522-34 (2013) doi:10.1016/j.tins.2013.06.002
  Pehkonen H et al. Liprins in oncogenic signaling and cancer cell adhesion. Oncogene 40:6406-6416 (2021) doi:10.1038/s41388-021-02048-1
  Um JW and Ko J. LAR-RPTPs: synaptic adhesion molecules that shape synapse development. Trends Cell Biol 23:465-75 (2013) doi:10.1016/j.tcb.2013.07.004
  Han KA et al. Emergent Synapse Organizers: LAR-RPTPs and Their Companions. Int Rev Cell Mol Biol 324:39-65 (2016) doi:10.1016/bs.ircmb.2016.01.002
